Ganglioside GM1alpha(d18:0)
===========================

SwissLipids class SLM:000758518.
Synonyms: beta-D-galactosyl-(1->3)-[N-acetyl-alpha-neuraminosyl-(2->6)]-N-acetyl-beta-D-galactosaminyl-(1->4)-beta-D-galactosyl-(1->4)-beta-D-glucosyl-(1<->1')-ceramide(d18:0)(1-)
Parent class: beta-D-galactosyl-(1->3)-[N-acetyl-alpha-neuraminosyl-(2->6)]-N-acetyl-beta-D-galactosaminyl-(1->4)-beta-D-galactosyl-(1->4)-beta-D-glucosyl-(11')-ceramide(1-)
Formula: C56H97N3O31R
SMILES: O[C@H]1[C@H]([C@H](O[C@H]([C@@H]1O)O[C@@H]2[C@H](O[C@@H](OC[C@@H]([C@@H](CCCCCCCCCCCCCCC)O)NC(*)=O)[C@@H]([C@H]2O)O)CO)CO)O[C@H]3[C@@H]([C@H]([C@@H](O)[C@H](O3)CO[C@]4(O[C@]([C@@H]([C@H](C4)O)NC(C)=O)([C@@H]([C@H](O)CO)O)[H])C([O-])=O)O[C@H]5[C@@H]([C@@H](O)[C@H]([C@H](O5)CO)O)O)NC(C)=O
ChEBI: CHEBI:142052
Lipid structures in the class: 85